Regulated entity: MAPK7
Type: protein
Organism: Homo sapiens
Identifier: Q13164
Protein name: Mitogen-activated protein kinase 7

Curated causal relations that act on it:
SRC (Proto-oncogene tyrosine-protein kinase Src) up-regulates MAPK7 (indirect).
  Evidence (PMID 11782488; Homo sapiens, brain): C-src was suggested to be involved in bmk1 activation from the experiments with herbimycin a and pp2, specific inhibitors of src family kinases.

hydrogen peroxide (small molecule) up-regulates MAPK7 (indirect).
  Evidence (PMID 11782488; Homo sapiens, brain): These findings suggest that c-src mediated bmk1 activation by h(2)o(2) may counteract ischemic cellular damage probably through the activation of mef2c transcription factor.

BRAF (Serine/threonine-protein kinase B-raf) up-regulates the quantity of MAPK7 by phosphorylation at Tyr221 (HQYFMTEyVATRWYR), Thr219 (AEHQYFMtEYVATRW).
  Evidence (PMID 29483645; Homo sapiens): Our data indicate that oncogenic BRAF increases ERK5 protein level, phosphorylation at several residues and kinase activity. Overexpression of oncogenic BRAF induced ERK5 phosphorylation at Thr218 and Tyr220, although to a lower level than that induced by MEK5DD.

CDK5 (Cyclin-dependent kinase 5) up-regulates the activity of MAPK7 by phosphorylation at Thr733 (LPPVFSGtPKGSGAG).
  Evidence (PMID 27735944; Homo sapiens): CDK5 directly phosphorylated ERK5 at Thr732 and modulated the ERK5–AP-1 signaling axis.

MAP2K5 (Dual specificity mitogen-activated protein kinase kinase 5) up-regulates the activity of MAPK7 by phosphorylation at Tyr221 (HQYFMTEyVATRWYR), Thr219 (AEHQYFMtEYVATRW).
  Evidence (PMID 23612709; Homo sapiens, skeletal muscle satellite cell, skeletal muscle): The MEK5-dependent activation of ERK5 promotes binding of the transcription factor SP1 to the promoter of the genes encoding the transcription factors Klf2 and Klf4, leading to their increased abundance. Subsequently, Klf2 and Klf4 bind to the Npnt promoter and induce the production of nephronectin during myoblast fusion
  Evidence (PMID 20667468; Homo sapiens, HeLa cell): ERK5 is a member of the mitogen-activated protein kinase (MAPK) family that, after stimulation, is activated selectively by dual phosphorylation in the TEY motif by MAPK kinase 5 (MEK5). ERK5 is activated selectively by dual phosphorylation on Thr218 and Tyr220 in the TEY motif by its only upstream kinase, MEK5, a member of the MEK

MAP2K5 (Dual specificity mitogen-activated protein kinase kinase 5) up-regulates MAPK7 by phosphorylation.
  Evidence (PMID 12912994; Homo sapiens): Mek5 is the mapk kinase that phosphorylates and activates erk5 in response to growth factors, oxidative stress, and hyperosmotic conditions.
  Evidence (PMID 11782488; Homo sapiens): Kato et al. reported that mek5 specifically activates bmk1 but not other mammalian map kinasesin vivo.

MAPK7 (Mitogen-activated protein kinase 7) up-regulates the activity of MAPK7 by phosphorylation at Thr733 (LPPVFSGtPKGSGAG), Ser731 (DPLPPVFsGTPKGSG), Ser803 (QREIQMDsPMLLADL), Ser567 (VLSDNDRsLLERWTR).
  Evidence (PMID 20667468; Homo sapiens, HeLa cell): Activated ERK5 undergoes autophosphorylation on its C-terminal half, necessary for maximal activation of ERK5 transcriptional activation. The Ser731 and Thr733 sites were previously shown to be ERK5 autophosphorylation sites in vitro and also in ERK5-overexpressing cells.Our data coincide with a recent study examining whole protein phosphorylation in HeLa cells arrested in G1 and mitotic phases [37] reported that Ser731 and Thr733, as well as Ser720, are phosphorylated in ERK5 during mitosis. We also identified two unreported ERK5 phosphorylation sites, Ser567 and Ser803.

U0126 (chemical) down-regulates MAPK7 (indirect).
  Evidence (PMID 11782488; Homo sapiens): Bmk1activation by h2o2 was inhibited by both pd98059 and u0126, which were reported to inhibit mek5 as well as mek1/2.

2-(2-amino-3-methoxyphenyl)chromen-4-one (chemical) down-regulates MAPK7 by chemical inhibition.
  Evidence (PMID 11782488; Homo sapiens, brain): Bmk1 activation by h2o2 was inhibited by both pd98059 and u0126, which were reported to inhibit mek5 as well as mek1/2.

SL-327 (chemical) down-regulates MAPK7 by chemical inhibition.
  Evidence (PMID 11160424; Homo sapiens, neuron, brain): Pd98059, sl327, and u0126 have been extensively used to implicate erk1/2 in neuroplasticity (impey et al., 1999) and neuronal survival (villalba and journot, 1997;meyerfranke et al., 1998;skaper et al., 1998;anderson and tolkovsky, 1999;singer et al., 1999;bi et al., 2000). Interestingly, erk5 activation by egf in cos7 cells is also blocked by these inhibitors, (kamakura et al., 1999), suggesting that the erk5 pathway may also regulate cellular processes credited previously to erk1/2.

U0126 (chemical) down-regulates MAPK7 by chemical inhibition.
  Evidence (PMID 11160424; Homo sapiens, neuron, brain): Pd98059, sl327, and u0126 have been extensively used to implicate erk1/2 in neuroplasticity and neuronal survival. Interestingly, erk5 activation by egf in cos7 cells is also blocked by these inhibitors suggesting that the erk5 pathway may also regulate cellular processes credited previously to erk1/2.

DUSP6 (Dual specificity protein phosphatase 6) down-regulates the activity of MAPK7 by dephosphorylation.
  Evidence (PMID 18280112; Homo sapiens): However, whilst the interaction itself might be difficult to monitor, DUSP6 should still be able to promote the de-phosphorylation of ERK5 in cells if it is an ERK5 phosphatase.To test this HEK293 cells were transiently transfected with HA-ERK2 or HA-ERK5 together with EGFP-MEK1E (a constitutively active version of MEK1) or EGFP-MEK5D (a constitutively active version of MEK5). Whilst one can envisage scenarios in which the interaction between DUSPs and their substrates might be transient, DUSP6 should still be able to promote the de-phosphorylation and inactivation of ERK5.

PTPRR (Receptor-type tyrosine-protein phosphatase R) down-regulates the activity of MAPK7 by dephosphorylation at Tyr221 (HQYFMTEyVATRWYR).
  Evidence (PMID 12042304; Chlorocebus aethiops): In this study we concentrated on whether and how PTP-SL, a kinase-interacting motif-containing PTP, might be involved in the down-regulation of the ERK5 signal Whereas inactivation of ERK5 by PTP-SL monitored in vitro is most probably simply due to the dephosphorylation of tyrosine 220 in the activating TEY motif

PRKCZ (Protein kinase C zeta type) down-regulates the activity of MAPK7 by phosphorylation.
  Evidence (PMID 20538799; Homo sapiens): Furthermore, PKCζ phosphorylates ERK5, and mutation analysis showed that the preferred site is S486. PKCzeta decreases eNOS protein stability via inhibitory phosphorylation of ERK5